A lipid-related gene of Macaca mulatta (LIPID MAPS Proteome Database).

Together, these records describe PIK3C2B, phosphatidylinositol-4-phosphate 3-kinase, catalytic subunit type 2 beta (Macaca mulatta).